Regulon: NarP regulon
Organism: Vibrio salmonicida LFI1238
Source: RegPrecise 3
Regulator type: Transcription factor
Regulation mode: activator (repressor)
Size: 29 genes in 11 operons
Method: comparative genomics reconstruction; positions are relative to the first gene's start codon
Biological process: Nitrate and nitrite respiration
Effector: Nitrite; Nitrate
Regulator family: LuxR
Regulator locus tag: VSAL_I2370
Regulog: NarP - Vibrionales

Regulated operons:
Operon frdA-frdB-frdC-frdD
  Site: CACCCCATTAGTGGTA at -152 (score 4.6)
  frdA (VSAL_I2788): Fumarate reductase subunit A (EC 1.3.5.4)
  frdB (VSAL_I2789): Succinate dehydrogenase iron-sulfur protein (EC 1.3.99.1)
  frdC (VSAL_I2790): Fumarate reductase subunit C (EC 1.3.5.4)
  frdD (VSAL_I2791): Fumarate reductase subunit D (EC 1.3.5.4)
Operon narQ-narP
  Site: TACCTCATAATGGTTA at -117 (score 4.6)
  narQ (VSAL_I2369): Nitrate/nitrite sensor protein NarQ (EC 2.7.3.-)
  narP (VSAL_I2370): Nitrate/nitrite response regulator protein NarP, LuxR family
Operon nrfA
  Sites: TACCACTTTTGTGATA at -279 (score 4.5); TAATACTTTAGTGGTA at -192 (score 4.8)
  nrfA (VSAL_I1997): Nitrite reductase, cytochrome c(552)
Operon aspA
  Site: TACCCCTAAAGAGGTG at -141 (score 4.9)
  aspA (VSAL_I2806): Aspartate ammonia-lyase (EC 4.3.1.1)
Operon pckA
  Site: TACCACTTTATGGTTA at -132 (score 4.8)
  pckA (VSAL_I2928): Phosphoenolpyruvate carboxykinase (EC 4.1.1.49)
Operon fnr
  Site: TACCACTTTAGGACTG at -63 (score 4.3)
  fnr (VSAL_I1571): Fumarate and nitrate reduction regulatory protein, Crp family
Operon pflB
  Site: TTCTACTAAAAAGGTA at -24 (score 4)
  pflB (VSAL_I1955): Pyruvate formate-lyase (EC 2.3.1.54)
Operon nrfB-nfrC-nrfD-nrfE-nrfX-nrfF
  Sites: TACCACTAAAGTATTA at -316 (score 4.7); TATCACAAAAGTGGTA at -229 (score 4.5)
  nrfB (VSAL_I1998): Cytochrome c-type protein NrfB precursor
  nfrC (VSAL_I1999): Nitrite reductase, Fe-S center subunit
  nrfD (VSAL_I2000): Nitrite reductase, NrfD component
  nrfE (VSAL_I2001): Nitrite reductase, cytochrome c-type heme lyase subunit nrfE
  nrfX (VSAL_I2002): Nitrite reductase, predicted component NrfX
  nrfF (VSAL_I2003): Nitrite reductase, cytochrome c-type heme lyase subunit nrfF
Operon napF-napD
  Site: TAACCATTATGAGGTA at -87 (score 4.6)
  napF (VSAL_I2368): Periplasmic nitrate reductase, ferredoxin-type protein NapF
  napD (VSAL_I2367): Periplasmic nitrate reductase component NapD
Operon adhE
  Site: TACAACGAAAGTGGTA at -217 (score 4)
  adhE (VSAL_I1855): Alcohol dehydrogenase (EC 1.1.1.1); Acetaldehyde dehydrogenase (EC 1.2.1.10)
Operon ccmA-ccmB-ccmC-ccmD-ccmE-ccmF-ccmG-ccmH-ccmH
  Site: TACCCATAAGGTGGTA at -190 (score 4.9)
  ccmA (VSAL_I2281): ABC transporter involved in cytochrome c biogenesis, ATPase component CcmA
  ccmB (VSAL_I2280): ABC transporter involved in cytochrome c biogenesis, CcmB subunit
  ccmC (VSAL_I2279): Cytochrome c-type biogenesis protein CcmC, putative heme lyase for CcmE
  ccmD (VSAL_I2278): Cytochrome c-type biogenesis protein CcmD, interacts with CcmCE
  ccmE (VSAL_I2277): Cytochrome c-type biogenesis protein CcmE, heme chaperone
  ccmF (VSAL_I2276): Cytochrome c heme lyase, subunit CcmF
  ccmG (VSAL_I2275): Cytochrome c-type biogenesis protein CcmG/DsbE, thiol:disulfide oxidoreductase
  ccmH (VSAL_I2274): Cytochrome c heme lyase, subunit CcmH
  ccmH (VSAL_I2273): Cytochrome c heme lyase, subunit CcmH
